Reaction: D-glyceraldehyde 3-phosphate(2-) (CHEBI:59776) + glycerone phosphate(2-) (CHEBI:57642) => D-fructofuranose 1,6-bisphosphate(4-) (CHEBI:49299)

Mechanism proposal 1 (rating 3 of 3): The catalytic mechanism of archaic fructose-1,6-bisphosphate aldolase proceeds after binding and ring-opening of the substrate. Lys 229 attacks the C2-carbonyl carbon nucleophilically to form a carbinolamine using general acid catalysis as well. General acid catalysis by Glu187 (Tyr146 is Archea) allows dehydration to form the imine or hydrolysis in the reverse direction - the C2 hydroxyl is protonated to leave as water to leave the Schiff-base or deprotonated for attack of the imine in the reverse. Proton abstraction by Asp 33 leads to C3-C4 bond cleavage to release glucose 3-phosphate and leave a carbanion/enamine which is protonated by Asp 33 to form the product imine. Glu187 activates a water for nucleophilic attack by general base catalysis which is followed by general base catalysis by Lys 229 to regenerate the active site and give release of dihydroxyacetone phosphate. Assignment of the role of charged active site residues is complex as these residues can mediate proton transfers by general acid/base catalysis, stabilise or destabilise charges, and because of their proximity to each other are susceptible to electrostatic modification of their pKa charges.
Step 1. Lys229 attacks the carbonyl carbon of D-glyceraldehyde 3- phosphate in a nucleophilic addition. First step in the formation of the Schiff base. Lttlechild et al. suggest that the Lys229 is uncharged at the start of the reaction [PMID:8488556]. St-Jean et al. suggest that a proton relay can occur through the Glu187 [PMID:17728250,PMID:15870069].
Step 2. The oxyanion formed deprotonates the bound Lys229.
Step 3. Lys229 initiates an elimination of water, which gains an extra proton from Glu187.
Step 4. The phosphate of the bound intermediate deprotonates water, which in turn deprotonates Tyr363. The C-terminal tyrosine is highly mobile and the temporary binding of the C-terminus expels one of the catalytic waters from the active site. The tyrosine is activated by sequential proton transfer through a conserved water molecule that is hydrogen-bonded to the iminium phosphate dianion that acts as a conjugate base. The tyrosine phenate anion is stabilised by Lys146. [PMID:17728250]
Step 5. Tyr363 deprotonates the C1-H of the bound intermediate, initiating a double bond rearrangement that leaves Lys229 with a lone pair of electrons. Ser300 stabilises the enamine form. There is interconversion between the iminium and enamine forms of the covalently bound substrate [PMID:17728250].
Step 6. Glu187 deprotonates water, which deprotonates a second water which deprotonates the phosphate of the bound intermediate. C-terminal expulsion allows rebinding of one of the catalytic waters. Ser300 stabilises the enamine form. There is interconversion between the iminium and enamine forms of the covalently bound substrate [PMID:17728250]. The enamine phosphate catalyses proton transfer through intervening water molecules to generate the acid form of Glu187.
Step 7. Glycerone phosphate binds, displacing one of the water molecules. Lys229 initiates a nucleophilic addition of the bound intermediate to the glycerone phosphate. The formed oxyanion deprotonates Glu187.
Step 8. Glu187 deprotonates water, which attacks the imine carbon of the covalenlty bound intermediate in a nucleophilic addition.
Step 9. Lys229 deprotonates the formed hydroxyl group, which initiates an elimination of the linear form of D-fructose 1,6-bisphosphate and neutral Lys229.
Step 10. There is evidence in archea that the ring opening/closing reaction is enzyme catalysed by the Lys229. Phosphate deprotonates hydroxyl, and the carbonyl oxygen re-protonates from Lys229, which in turn re-protonates from the phosphate. [PMID:15766250] thus catalysing the ring closure of D-fructose 1,6-bisphosphate.
Chemical components: bimolecular nucleophilic addition, intramolecular nucleophilic addition, cyclisation, enzyme-substrate complex formation, intermediate terminated, overall product formed, native state of enzyme regenerated, proton relay, enzyme-substrate complex cleavage, unimolecular elimination by the conjugate base, assisted tautomerisation (not keto-enol), intermediate collapse, dehydration, overall reactant used, schiff base formed, intermediate formation, proton transfer
References: (PMID:8488556); (PMID:15870069); (PMID:15766250); (PMID:17728250); (PMID:19354220); (PMID:11705376); (PMID:12941964); (PMID:28972169)

Catalytic residues:
- Asp34 (Asp33 in PDB 2qut chain A, CATH 3.20.20.70): electrostatic stabiliser, hydrogen bond acceptor
- Lys147 (Lys146 in PDB 2qut chain A, CATH 3.20.20.70): electrostatic stabiliser, hydrogen bond donor
- Glu188 (Glu187 in PDB 2qut chain A, CATH 3.20.20.70): electrostatic stabiliser, hydrogen bond acceptor, hydrogen bond donor, polar interaction, proton acceptor, proton donor, proton relay
- Tyr364 (Tyr363 in PDB 2qut chain A, CATH 3.20.20.70): hydrogen bond acceptor, hydrogen bond donor, proton acceptor, proton donor
- Lys230 (Lys229 in PDB 2qut chain A, CATH 3.20.20.70): covalently attached, electron pair acceptor, electron pair donor, hydrogen bond acceptor, hydrogen bond donor, nucleofuge, nucleophile, polar interaction, proton acceptor, proton donor, proton relay
- Ser301 (Ser300 in PDB 2qut chain A, CATH 3.20.20.70): electrostatic stabiliser, hydrogen bond acceptor, hydrogen bond donor
- Glu190 (Glu189 in PDB 2qut chain A, CATH 3.20.20.70): activator, electrostatic stabiliser, hydrogen bond acceptor, polar interaction

The enzyme is fructose-bisphosphate aldolase (Class I) (EC 4.1.2.13), M-CSA entry 222. Reference protein: ALDOA (P00883) of Oryctolagus cuniculus (Rabbit).
Fructose-1,6-bisphosphate muscle aldolase is an essential glycolytic enzyme that catalyses reversible carbon-carbon bond formation by cleaving fructose 1,6-bisphosphate (FBP) to yield dihydroxyacetone phosphate (DHAP) and D-glyceraldehyde 3-phosphate (G3P), or in the other direction the condensation of DHAP and G3P to form FBP.
